A compound

Properties
Formula: C20H17ClO3
Exact mass: 340.0866
Mol weight: 340.80

Classification
Pesticides > Pesticides > Herbicides > Others

This compound is Indanofan.
KEGG compound C18470

Cross-references
CAS: 133220-30-1
PubChem: 124489144
ChEBI: 81769
